Organism: Homo sapiens

Regulation collected from pathway and interaction resources:
- [this gene product] ([this gene product]) acts on [this gene product] [DIP, HINT, HPRD, ICELLNET, IntAct, connectomeDB2020; PMID 17563375, 11564780, 11238035, 11389028, 11414741, 12621057, 201553220, 21219180]
- FOXP3 (Forkhead box protein P3) regulates transcription of [this gene product] [HTRIdb; PMID 20554955]
- STAT5A (Signal transducer and activator of transcription 5A) induces transcription of [this gene product] [TFactS; PMID 16293640]
- STAT5B (Signal transducer and activator of transcription 5B) induces transcription of [this gene product] [TFactS; PMID 16293640]
- Binding partners, no direction known: SH2D1A [BioGRID, HINT, HPRD, InnateDB, Lit-BM-17; PMID 12115647, 12928397, 12163025, 12225753, 19150402, 11477068, 11389028]; SH2D1B [HINT, HPRD; PMID 12928397, 23322602, 11689425, 12115647]

Intercellular roles and location: adhesion, cell adhesion, cell surface, cell surface ligand, extracellular, intracellular, ligand, plasma membrane, plasma membrane transmembrane, receptor, transmembrane, transmembrane predicted
NetPath pathways: T Cell Receptor (TCR); Thymic stromal lymphopoietin (TSLP)

Target: CD84
Identifier: Q9UIB8
Protein name: SLAM family member 5